VEGF Pathway of Drosophila Signaling Pathway (SBML model, repository sybila/biodivine-boolean-models)

Publication: PMID 23868318

A limited number of signalling pathways are involved in the specification of cell fate during the development of all animals. Several of these pathways were originally identified in Drosophila. To clarify their roles, and possible cross-talk, we have built a logical model for the nine key signalling pathways recurrently used in metazoan development. In each case, we considered the associated ligands, receptors, signal transducers, modulators, and transcription factors reported in the literature. Implemented using the logical modelling software GINsim, the resulting models qualitatively recapitulate the main characteristics of each pathway, in wild type as well as in various mutant situations (e.g. loss-of-function or gain-of-function). These models constitute pluggable modules that can be used to assemble comprehensive models of complex developmental processes. Moreover, these models of Drosophila pathways could serve as scaffolds for more complicated models of orthologous mammalian pathways. Comprehensive model annotations and GINsim files are provided for each of the nine considered pathways. (Fig3C from the paper)

Compartments: extracellular; cytosol

Species
- Src42: symbol S_2; in extracellular; fixed. Src oncogene Gene Name: Src42A Gene ID: 35524
- CNK: symbol S_3; in extracellular; fixed. Connector Enhancer of KSR (CNK) UniProt ID: Q7KNQ9 Gene Name: cnk Gene ID: 36952
- Pvf3: symbol S_4; in extracellular; fixed. Vascular endothelial growth factor 3 UniProt ID: Q9VM39 Gene Name: Pvf3
- Pvf2: symbol S_9; in extracellular; fixed. Vascular endothelial growth factor 2 UniProt ID: Q9VM43 Gene Name: Pvf2
- Sty: symbol S_10; in extracellular; fixed. Sprouty Protein UniProt ID: O44783 Gene Name: sty Gene ID: 38424
- Pvf1: symbol S_12; in extracellular; fixed. Vascular endothelial growth factor 1. UniProt ID: Q9VWP6 Gene Name: Pvf1 Ge
- msk: symbol S_17; in extracellular; fixed. RPS6KA4 = ribosomal protein S6 kinase, 90kDa, polypeptide 4 UniProt ID: A0PJF8
- Ksr: symbol S_18; in extracellular; fixed. Protein Kinase Suppressor of RAS UniProt ID: Q24171 Gene Name: ksr Gene ID: 4066
- Dsor1: symbol S_1; in cytosol; initial 0; levels 0-1. Downstream of RAF1 (DSOR1) UniProt ID: X2JAZ3 Gene Name: Dsor1 Gene ID: 31872
- Targets: symbol S_5; in cytosol; initial 0; levels 0-1. Target nodes from the paper [1]
- Pnt: symbol S_6; in cytosol; initial 0; levels 0-1. Pointed (PNT) UniProt ID: B4HFD9 Gene Name: pnt
- Pvr: symbol S_7; in cytosol; initial 0; levels 0-1. Vascular endothelial growth receptor UniProt ID: B6IDV6 Gene Name: Pvr Gene ID: 341
- Raf: symbol S_8; in cytosol; initial 0; levels 0-1. RAF1 = v-raf-1 murine leukemia viral oncogene homolog 1
- Aop: symbol S_11; in cytosol; initial 0; levels 0-1. transcriptional Co-repressor Anterior Open
- Rl: symbol S_13; in cytosol; initial 0; levels 0-1. RL (Rolled/MAPK) mitogen-activated protein kinase ERK-A UniProt ID: P40417
- Sos: symbol S_14; in cytosol; initial 0; levels 0-1. SOS1 = son of sevenless homolog 1 (Drosophila) UniProt ID: Q07889 Gene Name: SOS1
- Drk: symbol S_15; in cytosol; initial 0; levels 0-1. Downstream of receptor kinase (DRK) UniProt ID: Q08012 Gene Name: drk Gene ID: 3649
- Ras: symbol S_16; in cytosol; initial 0; levels 0-1. Raspberry Ras-like protein 2 (RAS) UniProt ID: P04388 Gene Name: ras

Logical rules
- Dsor1: level 1 if S_8 = 1; otherwise 0
   inputs: Raf (activates)
   Raf positively regulates DSOR1 [1, 2]
- Targets: level 1 if S_6 = 1 and not (S_11 = 1); otherwise 0
   inputs: Pnt (activates), Aop (inhibits)
   Pnt positively regulates Targets [1]. Aop negatively  regulates Targets [1].
- Pnt: level 1 if S_13 = 1; otherwise 0
   inputs: Rl (activates)
   R1 positively regulates Pnt [1, 2, 3, 4, 5, 6, 7, 8, 9, 10]
- Pvr: level 1 if S_12 = 1 or S_9 = 1 or S_4 = 1; otherwise 0
   inputs: Pvf1 (activates), Pvf2 (activates), Pvf3 (activates)
   Three genes in the Drosophila genome code for PVR ligands: PVF1, PVF2, and PVF3. [1, 2]
- Raf: level 1 if S_16 = 1 and S_18 = 1 and S_3 = 1 and S_2 = 1; otherwise 0
   inputs: Ras (activates), Ksr (activates), CNK (activates), Src42 (activates)
   CNK activates RAF [1]. Src42 activates RAF [1]. Ksr activates RAF [1, 2]. Ras activates RAF [1, 2].
- Aop: level 1 if not (S_13 = 1); otherwise 0
   inputs: Rl (inhibits)
   Rl inhibits Aop [1, 2]
- Rl: level 1 if S_1 = 1 and S_17 = 1; otherwise 0
   inputs: msk (activates), Dsor1 (activates)
   msk activates Rl [1]. Dsor1 activates Rl [1, 2]
- Sos: level 1 if S_15 = 1; otherwise 0
   inputs: Drk (activates)
   Drk positively regulates sos [1]
- Drk: level 1 if S_7 = 1; otherwise 0
   inputs: Pvr (activates)
   Pvr activates Drk [1].
- Ras: level 1 if S_14 = 1 and not (S_10 = 1); otherwise 0
   inputs: Sos (activates), Sty (inhibits)
   Sos positively regulates Ras [1]. Sty negatively regulates Ras [1].